MNXR186791: reaction in the MetaNetX namespace

Reaction: camalexin + CO2 + Flavin + 2 H2O = dihydrocamalexic acid + Reduced flavin + O2
Not balanced or not checked.
Compounds:
- camalexin (MNXM10868; chebi:22990), C11H8N2S, charge 0, SMILES C1=CC2=C(C=C1)C(C1=NC=CS1)=CN2
- CO2 (MNXM13; chebi:16526), CO2, charge 0, SMILES O=C=O
- Flavin (MNXM729101; seedM:cpd11630), C12H9N4O2*, charge 0, SMILES [*]N1C2=CC(C)=C(C)C=C2N=C2C(=O)NC(=O)N=C21
- H2O (WATER; mnx:WATER), H2O, charge 0, SMILES [H]O[H]
- dihydrocamalexic acid (MNXM163356; chebi:47794), C12H10N2O2S, charge 0, SMILES O=C(O)C1CSC(C2=CNC3=C2C=CC=C3)=N1
- Reduced flavin (MNXM728242; seedM:cpd21035), C12H11N4O2*, charge 0, SMILES [*]N1C2=CC(C)=C(C)C=C2NC2C(=O)NC(=O)N=C21
- O2 (MNXM735438; chebi:15379), O2, charge 0, SMILES O=O

The same reaction in each source database:
- ModelSEED rxn46295: O2 + Reduced flavin + 2-(indole-3-yl)-4,5-dihydro-1,3-thiazole-4-carboxylic acid = 2 H2O + CO2 + Flavin + 3-thiazol-2'-yl-indole
